Candidate Homo sapiens genes, from OCR of the figure and alias matching: RARG, RARA, SOHLH1, SOHLH2, PDPK1, KIT, EIF4EBP1, RPS6KB1

Caption: Specific mRNAs are inefficiently translated (repressed) in undifferentiated germ cells. RA signaling through a kinase (non-genomic) signaling pathway activates the PI3K/AKT/mTORC1 signaling network to induce efficient translation of genes (e.g. Kit, Sohlh1, and Sohlh2) that are required for differentiation. Rapamycin inhibition of mTORC1 prevents RA induced efficient translation, and blocks spermatogonia differentiation.
Paper: Mammalian target of rapamycin complex 1 (mTORC1) is required for mouse spermatogonial differentiation in vivo. Jonathan T. Busada, et al. Dev Biol. ;407(1):90-102. PMC4641790, F8
Pathway figure: Mammalian target of rapamycin complex 1 (mTORC1) is required for mouse spermatogonial differentiation in vivo
